EC 1.7.1.17: FMN-dependent NADH-azoreductase

Reaction catalysed:
- N,N-dimethyl-1,4-phenylenediamine + anthranilate + 2 NAD(+) = 2-(4-dimethylaminophenyl)diazenylbenzoate + 2 NADH + 2 H(+)
Comments:
- The enzyme catalyzes the reductive cleavage of an azo bond in aromatic azo compounds to form the corresponding amines.
- Does not accept NADPH. cf. EC 1.7.1.6.
Class: Oxidoreductases (EC 1.-.-.-) > Acting on other nitrogenous compounds as donors (EC 1.7.-.-) > With NAD(+) or NADP(+) as acceptor (EC 1.7.1.-)
Rhea reactions: N,N-dimethyl-1,4-phenylenediamine + anthranilate + 2 NAD(+) = 2-(4-dimethylaminophenyl)diazenylbenzoate + 2 NADH + 2 H(+) (RHEA:55872)
Cofactors recorded on its proteins: FMN (287)

Swiss-Prot proteins (287 in 233 organisms):
- Acidobacterium capsulatum (strain ATCC 51196 / DSM 11244 / BCRC 80197 / JCM 7670 / NBRC 15755 / NCIMB 13165 / 161): azoR (C1F513)
- Acidovorax ebreus (strain TPSY) (Diaphorobacter sp. (strain TPSY)): azoR (B9MI46)
- Acidovorax sp. (strain JS42): azoR (A1W8C6)
- Aeromonas salmonicida (strain A449): azoR (A4SMX2)
- Agrobacterium fabrum (strain C58 / ATCC 33970) (Agrobacterium tumefaciens (strain C58)): azoR (Q8UG34)
- Albidiferax ferrireducens (strain ATCC BAA-621 / DSM 15236 / T118) (Rhodoferax ferrireducens): azoR (Q220J4)
- Alcanivorax borkumensis (strain ATCC 700651 / DSM 11573 / NCIMB 13689 / SK2): azoR (Q0VTN3)
- Alkalilimnicola ehrlichii (strain ATCC BAA-1101 / DSM 17681 / MLHE-1): azoR (Q0A5T4)
- Alteromonas mediterranea (strain DSM 17117 / CIP 110805 / LMG 28347 / Deep ecotype): azoR (B4RTK8)
- Anoxybacillus flavithermus (strain DSM 21510 / WK1): azoR (B7GLH3)
- Aromatoleum aromaticum (strain DSM 19018 / LMG 30748 / EbN1) (Azoarcus sp. (strain EbN1)): azoR (Q5P2Y9)
- Azoarcus olearius: azoR (A1KAY0)
- Azorhizobium caulinodans (strain ATCC 43989 / DSM 5975 / JCM 20966 / LMG 6465 / NBRC 14845 / NCIMB 13405 / ORS 571): azoR (A8I0R2)
- Azospirillum brasilense: azoR (Q9L867)
- Azotobacter vinelandii (strain DJ / ATCC BAA-1303): azoR (C1DED8)
- Bacillus anthracis: azoR1 (Q81UB2), azoR2 (Q81RX7), azoR3 (Q81R20), azoR4 (Q81JP2)
- Bacillus cereus (strain ATCC 10987 / NRS 248): azoR1 (Q73CJ5), azoR2 (Q739Z4), azoR3 (Q738X4), azoR4 (Q72X39)
- Bacillus cereus (strain ATCC 14579 / DSM 31 / CCUG 7414 / JCM 2152 / NBRC 15305 / NCIMB 9373 / NCTC 2599 / NRRL B-3711): azoR1 (Q81EX6), azoR2 (Q81E02), azoR3 (Q814L8)
- Bacillus cereus (strain ZK / E33L): azoR1 (Q63F37), azoR2 (Q63CP4), azoR3 (Q63BV2), azoR4 (Q630J1)
- Bacillus licheniformis (strain ATCC 14580 / DSM 13 / JCM 2505 / CCUG 7422 / NBRC 12200 / NCIMB 9375 / NCTC 10341 / NRRL NRS-1264 / Gibson 46): azoR1 (Q65II8), azoR2 (Q65EW6)
- Bacillus pumilus (strain SAFR-032): azoR (A8FA13)
- Bacillus subtilis (strain 168): azoR1 (O35022), azoR2 (O32224)
- Bacillus thuringiensis subsp. konkukian (strain 97-27): azoR1 (Q6HK44), azoR2 (Q6HJC2), azoR3 (Q6HAM6)
- Bacillus velezensis (strain DSM 23117 / BGSC 10A6 / LMG 26770 / FZB42) (Bacillus amyloliquefaciens subsp. plantarum): azoR (A7Z8S7)
- Beijerinckia indica subsp. indica (strain ATCC 9039 / DSM 1715 / NCIMB 8712): azoR (B2IKT2)
- Bordetella avium (strain 197N): azoR (Q2KVB0)
- Bordetella bronchiseptica (strain ATCC BAA-588 / NCTC 13252 / RB50) (Alcaligenes bronchisepticus): azoR (Q7WFP6)
- Bordetella parapertussis (strain 12822 / ATCC BAA-587 / NCTC 13253): azoR (Q7W488)
- Bordetella petrii (strain ATCC BAA-461 / DSM 12804 / CCUG 43448 / CIP 107267 / Se-1111R): azoR (A9I4K2)
- Bradyrhizobium diazoefficiens (strain JCM 10833 / BCRC 13528 / IAM 13628 / NBRC 14792 / USDA 110): azoR1 (Q89PW2), azoR2 (Q89K13)
- Bradyrhizobium sp. (strain BTAi1 / ATCC BAA-1182): azoR (A5EF62)
- Bradyrhizobium sp. (strain ORS 278): azoR (A4Z112)
- Brevibacillus brevis (strain 47 / JCM 6285 / NBRC 100599): azoR (C0ZIX8)
- Burkholderia ambifaria (strain MC40-6): azoR (B1YSF2)
- Burkholderia lata (strain ATCC 17760 / DSM 23089 / LMG 22485 / NCIMB 9086 / R18194 / 383): azoR1 (Q39B00), azoR2 (Q399J3), azoR3 (Q394J5), azoR4 (Q390T2), azoR5 (Q390D0), azoR6 (Q39K00), azoR7 (Q39M92), azoR8 (Q39M29), azoR9 (Q39M02)
- Burkholderia mallei (strain ATCC 23344): azoR (Q62DD3)
- Burkholderia pseudomallei (strain 1710b): azoR (Q3JNA7)
- Burkholderia pseudomallei (strain K96243): azoR (Q63QG7)
- Burkholderia thailandensis (strain ATCC 700388 / DSM 13276 / CCUG 48851 / CIP 106301 / E264): azoR (Q2SUH7)
- Caldicellulosiruptor bescii (strain ATCC BAA-1888 / DSM 6725 / KCTC 15123 / Z-1320) (Anaerocellum thermophilum): azoR (B9MQS8)
- Caldicellulosiruptor saccharolyticus (strain ATCC 43494 / DSM 8903 / Tp8T 6331): azoR (A4XJK7)
- Cellvibrio japonicus (strain Ueda107) (Pseudomonas fluorescens subsp. cellulosa): azoR (B3PKG0)
- Cereibacter sphaeroides (strain ATCC 17023 / DSM 158 / JCM 6121 / CCUG 31486 / LMG 2827 / NBRC 12203 / NCIMB 8253 / ATH 2.4.1.) (Rhodobacter sphaeroides): azoR (Q3IVU8)
- Cereibacter sphaeroides (strain ATCC 17029 / ATH 2.4.9) (Rhodobacter sphaeroides): azoR (A3PQD8)
- Cereibacter sphaeroides (strain KD131 / KCTC 12085) (Rhodobacter sphaeroides): azoR (B9KUU6)
- Chromobacterium violaceum (strain ATCC 12472 / DSM 30191 / JCM 1249 / CCUG 213 / NBRC 12614 / NCIMB 9131 / NCTC 9757 / MK): azoR (Q7NWH3)
- Citrifermentans bemidjiense (strain ATCC BAA-1014 / DSM 16622 / JCM 12645 / Bem) (Geobacter bemidjiensis): azoR (B5EGQ4)
- Citrobacter koseri (strain ATCC BAA-895 / CDC 4225-83 / SGSC4696): azoR (A8AGG0)
- Clostridium acetobutylicum (strain ATCC 824 / DSM 792 / JCM 1419 / IAM 19013 / LMG 5710 / NBRC 13948 / NRRL B-527 / VKM B-1787 / 2291 / W): azoR1 (Q97LF7), azoR2 (Q97DQ1)
- Clostridium beijerinckii (strain ATCC 51743 / NCIMB 8052) (Clostridium acetobutylicum): azoR (A6LU79)
- Clostridium botulinum (strain Alaska E43 / Type E3): azoR (B2V3P0)
- Clostridium botulinum (strain Eklund 17B / Type B): azoR (B2TRR9)
- Clostridium perfringens (strain 13 / Type A): azoR1 (Q8XMY2), azoR2 (Q8XM99)
- Clostridium perfringens (strain ATCC 13124 / DSM 756 / JCM 1290 / NCIMB 6125 / NCTC 8237 / Type A): azoR (Q0TSZ6)
- Clostridium perfringens (strain SM101 / Type A): azoR (Q0SUV5)
- Colwellia psychrerythraea (strain 34H / ATCC BAA-681) (Vibrio psychroerythus): azoR1 (Q484U8), azoR2 (Q47ZU7)
- Coprothermobacter proteolyticus (strain ATCC 35245 / DSM 5265 / OCM 4 / BT): azoR (B5Y659)
- Cronobacter sakazakii (strain ATCC BAA-894) (Enterobacter sakazakii): azoR (A7MEJ8)
- Cupriavidus necator (strain ATCC 17699 / DSM 428 / KCTC 22496 / NCIMB 10442 / H16 / Stanier 337) (Ralstonia eutropha): azoR (Q0KBB2)
- Cupriavidus pinatubonensis (strain JMP 134 / LMG 1197) (Cupriavidus necator (strain JMP 134)): azoR1 (Q471X2), azoR2 (Q46W52)
- Dechloromonas aromatica (strain RCB): azoR (Q47G91)
- Delftia acidovorans (strain DSM 14801 / SPH-1): azoR (A9C3B1)
- Desulfotalea psychrophila (strain LSv54 / DSM 12343): azoR (Q6ALS1)
- Enterococcus faecalis (strain ATCC 700802 / V583): azoR (Q831B2)
- Erythrobacter litoralis (strain HTCC2594): azoR (Q2N970)
- Escherichia coli (strain ATCC 8739 / DSM 1576 / NBRC 3972 / NCIMB 8545 / WDCM 00012 / Crooks): azoR (B1ISN3)
- Escherichia coli (strain K12): azoR (P41407)
- Escherichia coli (strain UTI89 / UPEC): azoR (Q1RC02)
- Escherichia coli O139:H28 (strain E24377A / ETEC): azoR (A7ZLK8)
- Escherichia coli O157:H7: azoR (Q8X9S9)
- Escherichia coli O6:H1 (strain CFT073 / ATCC 700928 / UPEC): azoR (Q8FHN0)
- Escherichia coli O6:K15:H31 (strain 536 / UPEC): azoR (Q0TI03)
- Escherichia coli O9:H4 (strain HS): azoR (A7ZZX1)
- Exiguobacterium sp. (strain ATCC BAA-1283 / AT1b): azoR (C4L0W8)
- Francisella philomiragia subsp. philomiragia (strain ATCC 25017 / CCUG 19701 / FSC 153 / O#319-036): azoR (B0TWJ9)
- Frankia alni (strain DSM 45986 / CECT 9034 / ACN14a): azoR (Q0RRM3)
- Frankia casuarinae (strain DSM 45818 / CECT 9043 / HFP020203 / CcI3): azoR (Q2JFC9)
- Geobacillus kaustophilus (strain HTA426): azoR (Q5KUC3)
- Geobacillus stearothermophilus (Bacillus stearothermophilus): azoR (Q9X4K2)
- Geotalea uraniireducens (strain Rf4) (Geobacter uraniireducens): azoR (A5GAC6)
- Gluconacetobacter diazotrophicus (strain ATCC 49037 / DSM 5601 / CCUG 37298 / CIP 103539 / LMG 7603 / PAl5): azoR (A9H9I9)
- Gluconobacter oxydans (strain 621H) (Gluconobacter suboxydans): azoR (Q5FSL0)
- Granulibacter bethesdensis (strain ATCC BAA-1260 / CGDNIH1): azoR (Q0BTA0)
- Haemophilus influenzae (strain 86-028NP): azoR (Q4QK76)
- Haemophilus influenzae (strain ATCC 51907 / DSM 11121 / KW20 / Rd): azoR (P43013)
- Haemophilus influenzae (strain PittEE): azoR (A5UBX3)
- Haemophilus influenzae (strain PittGG): azoR (A5UEK0)
- Hahella chejuensis (strain KCTC 2396): azoR1 (Q2SMF5), azoR2 (Q2SGY7)
- Halalkalibacterium halodurans (strain ATCC BAA-125 / DSM 18197 / FERM 7344 / JCM 9153 / C-125) (Bacillus halodurans): azoR1 (Q9KBG1), azoR2 (Q9K672), azoR3 (Q9K5P5)
- Herminiimonas arsenicoxydans: azoR (A4G2N3)
- Hydrogenovibrio crunogenus (strain DSM 25203 / XCL-2) (Thiomicrospira crunogena): azoR (Q31DX4)
- Hyphomonas neptunium (strain ATCC 15444): azoR (Q0C3K3)
- Idiomarina loihiensis (strain ATCC BAA-735 / DSM 15497 / L2-TR): azoR1 (Q5QYY9), azoR2 (Q5R0V3)
- Jannaschia sp. (strain CCS1): azoR1 (Q28UD5), azoR2 (Q28QS5)
- Kineococcus radiotolerans (strain ATCC BAA-149 / DSM 14245 / SRS30216): azoR (A6W4I5)
- Lachnoclostridium phytofermentans (strain ATCC 700394 / DSM 18823 / ISDg) (Clostridium phytofermentans): azoR (A9KM25)
- Lactiplantibacillus plantarum (strain ATCC BAA-793 / NCIMB 8826 / WCFS1) (Lactobacillus plantarum): azoR1 (Q890E7), azoR2 (Q88Y41)
- Lactococcus lactis subsp. cremoris (strain SK11): azoR (Q031U1)
- Lactococcus lactis subsp. lactis (strain IL1403) (Streptococcus lactis): azoR1 (Q9CJ86), azoR2 (Q9CIH9)
- Laribacter hongkongensis (strain HLHK9): azoR (C1D6X4)
- Legionella pneumophila subsp. pneumophila (strain Philadelphia 1 / ATCC 33152 / DSM 7513): azoR (Q5ZT75)
- Leptothrix cholodnii (strain ATCC 51168 / LMG 8142 / SP-6) (Leptothrix discophora (strain SP-6)): azoR (B1XW54)
- Listeria innocua serovar 6a (strain ATCC BAA-680 / CLIP 11262): azoR1 (Q92E41), azoR2 (Q92DN4)
- Listeria monocytogenes serotype 4b (strain F2365): azoR1 (Q722T9), azoR2 (Q722D2)
- Listeria monocytogenes serovar 1/2a (strain ATCC BAA-679 / EGD-e): azoR1 (Q8Y9C1), azoR2 (Q8Y8V6)
- Macrococcoides caseolyticum (strain JCSC5402) (Macrococcus caseolyticus): azoR (B9E9A2)
- Malacoplasma penetrans (strain HF-2) (Mycoplasma penetrans): azoR (Q8EWL4)
- Marinomonas sp. (strain MWYL1): azoR (A6VTC3)
- Mesomycoplasma hyopneumoniae (strain 232) (Mycoplasma hyopneumoniae): azoR (Q600K1)
- Mesomycoplasma hyopneumoniae (strain 7448) (Mycoplasma hyopneumoniae): azoR (Q4A7R7)
- Mesomycoplasma hyopneumoniae (strain J / ATCC 25934 / NCTC 10110) (Mycoplasma hyopneumoniae): azoR (Q4A9N3)
- Mesoplasma florum (strain ATCC 33453 / NBRC 100688 / NCTC 11704 / L1) (Acholeplasma florum): azoR1 (Q6F271), azoR2 (Q6F265)
- Mesorhizobium japonicum (strain LMG 29417 / CECT 9101 / MAFF 303099) (Mesorhizobium loti (strain MAFF 303099)): azoR (Q98IF8)
- Metamycoplasma arthritidis (strain 158L3-1) (Mycoplasma arthritidis): azoR (B3PM20)
- Methylobacterium nodulans (strain LMG 21967 / CNCM I-2342 / ORS 2060): azoR (B8IER1)
- Methylobacterium radiotolerans (strain ATCC 27329 / DSM 1819 / JCM 2831 / NBRC 15690 / NCIMB 10815 / 0-1): azoR (B1M4X4)
- Methylocella silvestris (strain DSM 15510 / CIP 108128 / LMG 27833 / NCIMB 13906 / BL2): azoR (B8EJL7)
- Methylorubrum extorquens (strain CM4 / NCIMB 13688) (Methylobacterium extorquens): azoR (B7KYE7)
- Methylorubrum extorquens (strain PA1) (Methylobacterium extorquens): azoR (A9W4C5)
- Methylorubrum populi (strain ATCC BAA-705 / NCIMB 13946 / BJ001) (Methylobacterium populi): azoR (B1ZKG7)
- Mycoplasma capricolum subsp. capricolum (strain California kid / ATCC 27343 / NCTC 10154): azoR (Q2ST93)
- Mycoplasma mobile (strain ATCC 43663 / 163K / NCTC 11711) (Mesomycoplasma mobile): azoR (Q6KHU1)
- Mycoplasma mycoides subsp. mycoides SC (strain CCUG 32753 / NCTC 10114 / PG1): azoR (Q6MUK2)
- Mycoplasmoides gallisepticum (strain R(low / passage 15 / clone 2)) (Mycoplasma gallisepticum): azoR (Q7NAW1)
- Mycoplasmoides genitalium (strain ATCC 33530 / DSM 19775 / NCTC 10195 / G37) (Mycoplasma genitalium): azoR (P47575)
- Mycoplasmoides pneumoniae (strain ATCC 29342 / M129 / Subtype 1) (Mycoplasma pneumoniae): azoR (P75305)
- Mycoplasmopsis pulmonis (strain UAB CTIP) (Mycoplasma pulmonis): azoR (Q98QP9)
- Mycoplasmopsis synoviae (strain 53) (Mycoplasma synoviae): azoR (Q4A6W2)
- Nitratidesulfovibrio vulgaris (strain ATCC 29579 / DSM 644 / CCUG 34227 / NCIMB 8303 / VKM B-1760 / Hildenborough) (Desulfovibrio vulgaris): azoR (Q728Q5)
- Nitratidesulfovibrio vulgaris (strain DP4) (Desulfovibrio vulgaris): azoR (A1VBA6)
- Nocardia farcinica (strain IFM 10152): azoR (Q5YR63)
- Nostoc punctiforme (strain ATCC 29133 / PCC 73102): azoR (B2IX28)
- Nostoc sp. (strain PCC 7120 / SAG 25.82 / UTEX 2576): azoR (Q8YV76)
- Opitutus terrae (strain DSM 11246 / JCM 15787 / PB90-1): azoR (B1ZNL9)
- Paraburkholderia phymatum (strain DSM 17167 / CIP 108236 / LMG 21445 / STM815) (Burkholderia phymatum): azoR (B2JHJ1)
- Parafrankia sp. (strain EAN1pec): azoR (A8LAY7)
- Pectobacterium atrosepticum (strain SCRI 1043 / ATCC BAA-672) (Erwinia carotovora subsp. atroseptica): azoR (Q6D5N6)
- Pelagibacter ubique (strain HTCC1062): azoR (Q4FMI9)
- Photobacterium profundum (strain SS9): azoR1 (Q6LQR4), azoR2 (Q6LFW5)
- Photorhabdus laumondii subsp. laumondii (strain DSM 15139 / CIP 105565 / TT01) (Photorhabdus luminescens subsp. laumondii): azoR (Q7N511)
- Polaromonas naphthalenivorans (strain CJ2): azoR (A1VMH6)
- Pseudoalteromonas atlantica (strain T6c / ATCC BAA-1087): azoR (Q15SU5)
- Pseudomonas aeruginosa (strain ATCC 15692 / DSM 22644 / CIP 104116 / JCM 14847 / LMG 12228 / 1C / PRS 101 / PAO1): azoR1 (Q9I5F3), azoR2 (Q9I2E2), azoR3 (Q9HZ17)
- Pseudomonas fluorescens (strain ATCC BAA-477 / NRRL B-23932 / Pf-5): azoR1 (Q4KJ26), azoR2 (Q4KGG0), azoR3 (Q4KF31), azoR4 (Q4KEN7), azoR5 (Q4KC17)
- Pseudomonas fluorescens (strain Pf0-1): azoR1 (Q3KIU3), azoR2 (Q3KGD1), azoR3 (Q3KD08)
- Pseudomonas putida (strain ATCC 47054 / DSM 6125 / CFBP 8728 / NCIMB 11950 / KT2440): azoR1 (Q88IY3), azoR2 (Q88EC8)
- Pseudomonas savastanoi pv. phaseolicola (strain 1448A / Race 6) (Pseudomonas syringae pv. phaseolicola (strain 1448A / Race 6)): azoR (Q48JI0)
- Pseudomonas syringae pv. syringae (strain B728a): azoR (Q4ZS35)
- Pseudomonas syringae pv. tomato (strain ATCC BAA-871 / DC3000): azoR1 (Q880L8), azoR2 (Q87UC3)
- Psychromonas ingrahamii (strain DSM 17664 / CCUG 51855 / 37): azoR (A1SUA7)
- Ralstonia nicotianae (strain ATCC BAA-1114 / GMI1000) (Ralstonia solanacearum): azoR (Q8XQG9)
- Rhizobium etli (strain ATCC 51251 / DSM 11541 / JCM 21823 / NBRC 15573 / CFN 42): azoR1 (Q2K9C7), azoR2 (Q2K196)
- Rhizobium johnstonii (strain DSM 114642 / LMG 32736 / 3841) (Rhizobium leguminosarum bv. viciae): azoR (Q1MHV8)
- Rhizobium leguminosarum bv. trifolii (strain WSM2304): azoR (B5ZZC8)
- Rhizobium meliloti (strain 1021) (Ensifer meliloti) (Sinorhizobium meliloti): azoR (Q92QI7)
- Rhodococcus erythropolis (strain PR4 / NBRC 100887): azoR (C0ZT83)
- Rhodopseudomonas palustris (strain BisB18): azoR (Q215Z0)
- Ruegeria pomeroyi (strain ATCC 700808 / DSM 15171 / DSS-3) (Silicibacter pomeroyi): azoR (Q5LXG9)
- Ruminiclostridium cellulolyticum (strain ATCC 35319 / DSM 5812 / JCM 6584 / H10) (Clostridium cellulolyticum): azoR (B8I799)
- Saccharophagus degradans (strain 2-40 / ATCC 43961 / DSM 17024): azoR (Q21E80)
- Salmonella arizonae (strain ATCC BAA-731 / CDC346-86 / RSK2980): azoR (A9MQU9)
- Salmonella choleraesuis (strain SC-B67): azoR (Q57P18)
- Salmonella paratyphi A (strain ATCC 9150 / SARB42): azoR (Q5PHS8)
- Salmonella paratyphi B (strain ATCC BAA-1250 / SPB7): azoR (A9MXQ2)
- Salmonella typhi: azoR (P63463)
- Salmonella typhimurium (strain LT2 / SGSC1412 / ATCC 700720): azoR (P63462)
- Shewanella amazonensis (strain ATCC BAA-1098 / SB2B): azoR (A1SB44)
- Shewanella baltica (strain OS155 / ATCC BAA-1091): azoR (A3CZE0)
- Shewanella baltica (strain OS185): azoR (A6WI50)
- Shewanella baltica (strain OS195): azoR (A9KXA9)
- Shewanella baltica (strain OS223): azoR (B8E4C0)
- Shewanella denitrificans (strain OS217 / ATCC BAA-1090 / DSM 15013): azoR (Q12IH3)
- Shewanella frigidimarina (strain NCIMB 400): azoR (Q088W8)
- Shewanella loihica (strain ATCC BAA-1088 / PV-4): azoR (A3QIU7)
- Shewanella oneidensis (strain ATCC 700550 / JCM 31522 / CIP 106686 / LMG 19005 / NCIMB 14063 / MR-1): azoR (Q8E990)
- Shewanella putrefaciens (strain CN-32 / ATCC BAA-453): azoR (A4Y2H2)
- Shewanella sediminis (strain HAW-EB3): azoR (A8FPZ7)
- Shewanella sp. (strain ANA-3): azoR (A0KRZ0)
- Shewanella sp. (strain MR-4): azoR (Q0HNG6)
- Shewanella sp. (strain MR-7): azoR (Q0HQC2)
- Shewanella sp. (strain W3-18-1): azoR (A1REN3)
- Shigella boydii serotype 4 (strain Sb227): azoR (Q320H8)
- Shigella dysenteriae serotype 1 (strain Sd197): azoR (Q32FL5)
- Shigella flexneri: azoR (Q83R81)
- Shigella flexneri serotype 5b (strain 8401): azoR (Q0T407)
- Shigella sonnei (strain Ss046): azoR (Q3Z1D9)
- Shouchella clausii (strain KSM-K16) (Alkalihalobacillus clausii): azoR (Q5WB95)
- Sinorhizobium fredii (strain NBRC 101917 / NGR234): azoR (C3MAW0)
- Sinorhizobium medicae (strain WSM419) (Ensifer medicae): azoR (A6U839)
- Sodalis glossinidius (strain morsitans): azoR (Q2NSV8)
- Staphylococcus aureus: azo1 (Q50H63)
- Staphylococcus aureus (strain COL): azoR (Q5HJG8)
- Staphylococcus aureus (strain JH1): azoR (A6TXZ6)
- Staphylococcus aureus (strain JH9): azoR (A5IP80)
- Staphylococcus aureus (strain MRSA252): azoR (Q6GKA4)
- Staphylococcus aureus (strain MSSA476): azoR (Q6GCR4)
- Staphylococcus aureus (strain MW2): azoR (Q8NYK7)
- Staphylococcus aureus (strain Mu3 / ATCC 700698): azoR (A7WXK6)
- Staphylococcus aureus (strain Mu50 / ATCC 700699): azoR (Q932K5)
- Staphylococcus aureus (strain N315): azoR (Q99X11)
- Staphylococcus aureus (strain NCTC 8325 / PS 47): azoR (Q2G1F2)
- Staphylococcus aureus (strain USA300 / TCH1516): azoR (A8Z0H0)
- Staphylococcus aureus (strain USA300): azoR (Q2FK58)
- Staphylococcus aureus (strain bovine RF122 / ET3-1): azoR (Q2YV20)
- Staphylococcus carnosus (strain TM300): azoR (B9DKM7)
- Staphylococcus haemolyticus (strain JCSC1435): azoR (Q4L9I0)
- Stenotrophomonas maltophilia (strain K279a): azoR (B2FKE2)
- Streptococcus agalactiae serotype III (strain NEM316): azoR (Q8E797)
- Streptococcus agalactiae serotype Ia (strain ATCC 27591 / A909 / CDC SS700): azoR (Q3K3B0)
- Streptococcus agalactiae serotype V (strain ATCC BAA-611 / 2603 V/R): azoR (Q8E1T4)
- Streptococcus suis (strain 98HAH33): azoR (A4W2Z7)
- Streptomyces avermitilis (strain ATCC 31267 / DSM 46492 / JCM 5070 / NBRC 14893 / NCIMB 12804 / NRRL 8165 / MA-4680): azoR (Q82FB5)
- Streptomyces coelicolor (strain ATCC BAA-471 / A3(2) / M145): azoR (Q9S1U6)
- Thiobacillus denitrificans (strain ATCC 25259 / T1): azoR (Q3SJT0)
- Tolumonas auensis (strain DSM 9187 / NBRC 110442 / TA 4): azoR (C4LEW9)
- Trichlorobacter lovleyi (strain ATCC BAA-1151 / DSM 17278 / SZ) (Geobacter lovleyi): azoR (B3E8C4)
- Trichormus variabilis (strain ATCC 29413 / PCC 7937) (Anabaena variabilis): azoR1 (Q3M1N6), azoR2 (Q3MEA0)
- Vibrio parahaemolyticus serotype O3:K6 (strain RIMD 2210633): azoR (Q87PP9)
- Vibrio vulnificus (strain CMCP6): azoR (Q8DA68)
- Vibrio vulnificus (strain YJ016): azoR (Q7MK12)
- Xanthobacter versatilis: azoR (A7IDY1)
- Xanthomonas campestris pv. campestris (strain ATCC 33913 / DSM 3586 / NCPPB 528 / LMG 568 / P 25): azoR (P58904)
- Xanthomonas citri pv. citri (strain 306): azoR1 (P58902), azoR2 (P58903)
- Xanthomonas euvesicatoria pv. vesicatoria (strain 85-10) (Xanthomonas campestris pv. vesicatoria): azoR1 (Q3BUY7), azoR2 (Q3BNP7)
- Xanthomonas oryzae pv. oryzae (strain KACC10331 / KXO85): azoR (Q5H0Z4)
- Xanthomonas oryzae pv. oryzae (strain MAFF 311018): azoR (Q2P3X9)
- Yersinia enterocolitica serotype O:8 / biotype 1B (strain NCTC 13174 / 8081): azoR (A1JN84)
- Yersinia pestis: azoR (Q8ZE60)
- Yersinia pestis (strain Pestoides F): azoR (A4TIW7)
- Yersinia pestis bv. Antiqua (strain Antiqua): azoR (Q1C7D4)
- Yersinia pestis bv. Antiqua (strain Nepal516): azoR (Q1CIR9)
- Yersinia pseudotuberculosis serotype I (strain IP32953): azoR (Q66A90)
- Yersinia pseudotuberculosis serotype O:1b (strain IP 31758): azoR (A7FHR1)
